Organism: Homo sapiens

Regulation collected from pathway and interaction resources:
CLOCK (Circadian locomoter output cycles protein kaput) induces transcription of [this gene product] [ExTRI, GEREDB, Pavlidis2021; PMID 12865428, 18587630, 23729668]
AR (Androgen receptor) regulates transcription of [this gene product] [HTRIdb; PMID 20610535]
BMAL1 (Basic helix-loop-helix ARNT-like protein 1) induces transcription of [this gene product] [ExTRI, GEREDB, Pavlidis2021; PMID 18587630]
CREB1 (Cyclic AMP-responsive element-binding protein 1) induces transcription of [this gene product] [ExTRI, NTNU.Curated, TFactS; PMID 12370297]
FOXO1 (Forkhead box protein O1) induces transcription of [this gene product] [TFactS; PMID 17254969]

Intercellular roles and location: intracellular

Target: NOCT
Identifier: Q9UK39
Protein name: Nocturnin